PCAT1 (Homo sapiens): relations recorded in Comparative Toxicogenomics Database

PCAT1 is affected by aristolochic acid A [PMID 33212167]; bisphenol A [PMID 31715268].